Diethylstilbestrol
Salmo salar, Comparative Toxicogenomics Database, MeSH D004054

Diethylstilbestrol binds to protein:
- ESR1 (PMID 11944962)
